Chicoric Acid: Natural Occurrence, Chemical Synthesis, Biosynthesis, and Their Bioactive Effects
Chicoric Acid: Natural Occurrence, Chemical Synthesis, Biosynthesis, and Their Bioactive Effects. Min Yang, et al. Front Chem. 2022;10:888673. PMC9262330, F6

Chemical synthesis pathway 4 of chicoric acid.
